EC 1.5.1.47: dihydromethanopterin reductase [NAD(P)(+)]

Other names: 5,6,7,8-tetrahydromethanopterin 5,6-oxidoreductase; dihydromethanopterin reductase; H2MPT reductase
Class: Oxidoreductases (EC 1.-.-.-) > Acting on the CH-NH group of donors (EC 1.5.-.-) > With NAD(+) or NADP(+) as acceptor (EC 1.5.1.-)
Reaction catalysed:
- 5,6,7,8-tetrahydromethanopterin + NADP(+) = 7,8-dihydromethanopterin + NADPH + H(+)
- 5,6,7,8-tetrahydromethanopterin + NAD(+) = 7,8-dihydromethanopterin + NADH + H(+)
Rhea reactions: 5,6,7,8-tetrahydromethanopterin + NADP(+) = 7,8-dihydromethanopterin + NADPH + H(+) (RHEA:35819); 5,6,7,8-tetrahydromethanopterin + NAD(+) = 7,8-dihydromethanopterin + NADH + H(+) (RHEA:35823)
Comments:
- The enzyme, characterized from the bacterium Methylobacterium extorquens, is involved in biosynthesis of dephospho-tetrahydromethanopterin.
- The specific activity with NADH is 15% of that with NADPH at the same concentration.
- It does not reduce 7,8-dihydrofolate (cf. EC 1.5.1.3).
Pathways recorded on its proteins:
- Cofactor biosynthesis; 5,6,7,8-tetrahydromethanopterin biosynthesis (1)

Swiss-Prot proteins (1 in 1 organisms):
- Methylorubrum extorquens (strain ATCC 14718 / DSM 1338 / JCM 2805 / NCIMB 9133 / AM1) (Methylobacterium extorquens): dmrA (C5B2R8)
